Type: chemical
Organism: Homo sapiens

Targets:
1. [this chemical] down-regulates PTK2 by chemical inhibition. Other
2. [this chemical] down-regulates PTK2B by chemical inhibition. Other

Regulator: N-methyl-N-[3-[[[2-[(2-oxo-1,3-dihydroindol-5-yl)amino]-5-(trifluoromethyl)-4-pyrimidinyl]amino]methyl]-2-pyridinyl]methanesulfonamide
Identifier: CHEBI:91370